HOXC8 (Homo sapiens): relations recorded in Comparative Toxicogenomics Database
Gene-to-gene relations here were derived automatically, often by joining two papers through a shared chemical. They need not mean that one gene acts on the other.

HOXC8 has its expression controlled by NAT10 [PMID 35877022]; RGS2 [PMID 34170685].
HOXC8 is affected by 17beta-estradiol [PMID 31614463]; Resveratrol [PMID 23557933]; all-trans-retinoic acid [PMID 33167477]; arsenite(3-) [PMID 23974009]; benzo[a]pyrene [PMID 22316170, 27901495]; bisphenol A [PMID 27685785]; butanal [PMID 26079696]; cadmium atom [PMID 35301059]; cisplatin [PMID 27392435]; cytarabine [PMID 21198554]; methylparaben [PMID 31745603]; potassium chromate [PMID 22714537]; temozolomide [PMID 31758290]; thapsigargin [PMID 29453283]; triclosan [PMID 30510588]; valproic acid [PMID 17963808, 25979313].